OR4F17 (olfactory receptor, family 4, subfamily F, member 17)
Signalling relations curated in SPIKE. Organism: Homo sapiens.

- Member of: Olfactory receptors-F4 (family)